Organism: Mus musculus

Receptors in cell-cell communication lists:
- Il1rap (Interleukin-1 receptor accessory protein): listed by CellTalkDB, NicheNet v1; predicted; PMID 14734551
- Il1rl2 (Interleukin-1 receptor-like 2): listed by CellTalkDB, NicheNet v1; predicted; PMID 21860022
- Il1f5: listed by CellTalkDB; PMID 25673295
- Il1rap+Il1rl2: listed by LIANA mouse consensus

Ligand: Il1f8